A compound

Properties:
- Formula: C10H16O2
- Exact mass: 168.1150
- Mol weight: 168.23

Reactions:
- this compound + 3 [Reduced NADPH---hemoprotein reductase] + 3 Oxygen <=> 7-Deoxyloganetate + 3 [Oxidized NADPH---hemoprotein reductase] + 4 H2O (R12230, EC 1.14.14.161)
- this compound + [Reduced NADPH---hemoprotein reductase] + Oxygen <=> 7-Deoxyloganetic alcohol + [Oxidized NADPH---hemoprotein reductase] + H2O (R12231, EC 1.14.14.161)
- this compound + NAD+ <=> Nepetalactone cis-trans-form + NADH + H+ (R12484, EC 1.1.1.419)
- (S)-8-Oxocitronellyl enol <=> this compound (R12520, EC 5.5.1.34)

Pathways:
- Monoterpenoid biosynthesis (map00902)
- Metabolic pathways (map01100)
- Biosynthesis of secondary metabolites (map01110)

Classification:
- Lipids > PR  Prenol lipids > PR01 Isoprenoids > PR0102 C10 isoprenoids (monoterpenes) > PR010207 Iridoid, 10-alkyliridoid and secoiridoid monoterpenoids
- Phytochemical compounds > Terpenoids > Monoterpenoids (C10) > Iridoids

The compound described above: cis-trans-Nepetalactol
KEGG compound C09804
Also called: cis-trans-Iridodial lactol; (+)-cis,trans-Nepetalactol; (4aS,7S,7aR)-4,7-Dimethyl-1,4a,5,6,7,7a-hexahydrocyclopenta[c]pyran-1-ol

Comment:
- Iridodial (tautomer)
- (+)-Iridodial (tautomer)

Cross-references:
- PubChem: 11992
- LIPIDMAPS: LMPR0102070017
- KNApSAcK: C00003085
- NIKKAJI: J20.701B
